TPH3 (SGD:S000003553)
Organism: Saccharomyces cerevisiae S288C
Type: Gene Ontology causal activity model

Annotated activities:
- TPH3 has no recorded biological process [no data found: GO_REF:0000015]
- TPH3 has no recorded molecular function [no data found: GO_REF:0000015]
Other statements:
- TPH3 (located in cytoplasm) [high throughput direct assay: PMID 14562095]